Ortholog: toxin coregulated pilin
KEGG ortholog K10930
Symbol: tcpA

Pathways
  Vibrio cholerae infection (map05110)
  Biofilm formation - Vibrio cholerae (map05111)

Modules
  Vibrio cholerae pathogenicity signature, toxin coregulated pilus (M00852)

Functional classification
  KEGG Orthology (KO) > Brite Hierarchies > Protein families: signaling and cellular processes > Secretion system
  Secretion system > Type II secretion system > Toxin co-regulated pilus biosynthesis protein

Cross-references
  COG: COG2165

References
  Faast R et al. Nucleotide sequence of the structural gene, tcpA, for a major pilin subunit of Vibrio cholerae. Gene 85:227-31 (1989) PMID:2576015
